# NLRC4
Organism: Homo sapiens
Identifier: Q9NPP4
Protein name: NLR family CARD domain-containing protein 4

Regulation collected from pathway and interaction resources:
CASP1 (Caspase-1) inhibits (majority of sources) or activates NLRC4 [DOMINO, HINT, HPRD, InnateDB, IntAct, Macrophage, SPIKE, Wang; PMID 11390368, 11374873, 15107016, 15882992, 17418785, 11472070, 11051551, 11432859, 11536016, 15190255, 15383541, 17382568, 17470531]
CARD17P (Putative caspase recruitment domain-containing protein 17P) inhibits NLRC4 [Macrophage; PMID 11051551, 11432859, 11536016, 15383541]
CARD18 (Caspase recruitment domain-containing protein 18) inhibits NLRC4 [Macrophage; PMID 11051551, 11432859, 11536016, 15383541]
COP1 (E3 ubiquitin-protein ligase COP1) inhibits NLRC4 [Macrophage; PMID 11051551, 11432859, 11536016, 15383541]
PRKCD (Protein kinase C delta type) activates NLRC4 [KEGG, Sparser, iPTMnet; PMID 22885697, 24516390, 24598002, 28821568]
LRRK2 (Leucine-rich repeat serine/threonine-protein kinase 2) activates NLRC4 [REACH, SIGNOR, Sparser; PMID 28821568, 32714591]
NAIP (Baculoviral IAP repeat-containing protein 1) activates NLRC4 [HINT, KEGG, Wang; PMID 15107016, 38177670]
TP53 (Cellular tumor antigen p53) activates NLRC4 [SPIKE, Wang; PMID 18431400]
FOXP3 (Forkhead box protein P3) regulates transcription of NLRC4 [HTRIdb; PMID 20554955]
TP53 (Cellular tumor antigen p53) induces transcription of NLRC4 [DoRothEA-reviews, ExTRI, RegNetwork, SIGNOR, TRED, TRRUST, DoRothEA confidence A; PMID 15580302]
Phosphorylation at Ser533 by LRRK2 [REACH, SIGNOR, Sparser; PMID 28821568, 32714591]
Binding partners, no direction known: NLRC4 [HINT, InnateDB, IntAct; PMID 11374873, 11390368, 15107016, 30279182, 30385506, 33420028, 38177670]; NLRP1 [DeathDomain, InnateDB; PMID 11472070, 15107016]; NLRP4 [HPRD, InnateDB; PMID 15107016]; PSMC5 [Lit-BM-17, SPIKE; PMID 20085538, 27974463, 17418785]; PYCARD [DeathDomain, HINT, HPRD, InnateDB, KEGG, Macrophage, SPIKE, Wang; PMID 11374873, 11967258, 12646168, 15701651, 19337385, 14634131, 24803432, 11390368, 17382568, 17470531, 17696608, 16189514]

Intercellular roles and location: intracellular, receptor